cerebellin
KEGG ortholog K24235
Symbol: CBLN

[Functional classification]
- KEGG Orthology (KO) > Brite Hierarchies > Protein families: signaling and cellular processes > Cytokines and neuropeptides
- KEGG Orthology (KO) > Brite Hierarchies > Protein families: signaling and cellular processes > Domain-containing proteins not elsewhere classified
- Cytokines and neuropeptides > Neuropeptides > Unclassified
- Domain-containing proteins not elsewhere classified > C1q domain-containing proteins > CBLN / gliacolin group proteins

[Genes in model organisms]
- Homo sapiens (human): CBLN4, CBLN2, CBLN3, CBLN1
- Mus musculus (house mouse): Cbln1, Cbln2, Cbln4, Cbln3
- Rattus norvegicus (rat): Cbln2, Cbln1, Cbln4, Cbln3
- Danio rerio (zebrafish): cbln12, cbln1, cbln2a, si:dkeyp-74b6.2, cbln2b, cbln4

[References]
- Urade Y et al. Precerebellin is a cerebellum-specific protein with similarity to the globular domain of complement C1q B chain. Proc Natl Acad Sci U S A 88:1069-73 (1991) PMID:1704129
